Olfr348 (MGI:MGI:3030182)
Organism: Mus musculus
Type: Gene Ontology causal activity model

Annotated activities:
- Or1j19 acts causally upstream of or within G protein-coupled receptor signaling pathway [sequence alignment: PMID 14611657]
- Or1j19 acts causally upstream of or within sensory perception of smell [sequence alignment: PMID 14611657]
- Or1j19 has olfactory receptor activity [sequence alignment: PMID 14611657]
Other statements:
- Or1j19 (located in membrane) [sequence alignment: PMID 14611657]